beta-D-Glucuronosyl-(1->4)-N-acetyl-alpha-D-glucosaminylproteoglycan
KEGG compound C15573

Properties:
- Formula: C14H22NO12R

Reactions:
- beta-D-Glucuronosyl-(1->4)-N-acetyl-alpha-D-glucosaminylproteoglycan + UDP-N-acetyl-alpha-D-glucosamine <=> UDP + N-Acetyl-alpha-D-glucosaminyl-(1->4)-beta-D-glucuronosyl-(1->4)-N-acetyl-alpha-D-glucosaminylproteoglycan (R07334, EC 2.4.1.224)

Comment:
- Generic compound in reaction hierarchy
- R = glycan side-chain of proteoglycan

Cross-references:
- PubChem: 17396565
- ChEBI: 79979
